Pathway figure: Ethnomedicinal uses of Indian spices used for cancer treatment: A treatise on structure-activity relationship and signaling pathways
Paper: Ethnomedicinal uses of Indian spices used for cancer treatment: A treatise on structure-activity relationship and signaling pathways. Neetu Singh, et al. Curr Res Food Sci. 2022;5:1845-1872. PMC9579211, F4
Text mining of the figure suggests these Homo sapiens genes: JAK2, CBX5, STAT5A
Text mining of the figure suggests these Mus musculus genes: Jak2, H3, Cbx5, Stat5a

Caption: Overview of JAK/STAT signaling pathway.
